# SdaR regulon

Organism: Azotobacter vinelandii AvOP
Source: RegPrecise 3
Regulator type: Transcription factor
Regulation mode: activator
Size: 2 genes in 2 operons
Method: comparative genomics reconstruction; positions are relative to the first gene's start codon

Regulated operons:
- garK. Site: TTTTGTGCGTTTGCACAGAA at -132 (score 5.6). Genes: garK (Avin_43390): Glycerate kinase (EC 2.7.1.31).
- sdaR. Site: GCTTGTGCAGATGAACAATG at -154 (score 5.2). Genes: sdaR (Avin_43380): Glycerate utilization transcriptional regulator SdaR, SdaR family.

Biological process: Glycerate utilization
Effector: D-glycerate
Regulator family: SdaR
Regulator locus tag: Avin_43380
Regulog: SdaR - Pseudomonadaceae
